Curated chemical-gene interactions, Comparative Toxicogenomics Database
Organism: Sus scrofa

Effects on cell and tissue processes:
- [Bungarotoxins affects metabolic process] which results in decreased abundance of the compound, in Serum (PMID 34343594)

Compound: phenylacetylglycine (MeSH C022050)
